# Fc fragment of IgE receptor Ia
Class: catalytic receptor
Family: Fc epsilon receptors
Genes: human FCER1A; mouse Fcer1a; rat Fcer1a

Ligands:
- IgE heavy chain (agonist, binding, selective; pKd 10.0; human)